Possible Homo sapiens genes, matched automatically to the figure's text: ATM, MDM2, BID, CDC25C, CDC25A, BRCA1, MDC1, RAD50, MRE11, FANCD2, CDK2

Caption: Regulatory role of ATM in cellular responses to DNA DSB repair. ATM kinase activity increases immediately after double-strand breaks (DSBs) occur in DNA following exposure to IR. ATM mediates the early stages of the rapid induction of several signaling pathways, which include activation of the DNA-DSB pathway, regulation of the cell-cycle checkpoint controls, activation of stress responses, and maintenance of telomeres. ‘P’ with solid arrows indicates reported phosphorylation events; dashed arrows represent possible signaling steps and do not imply direct interaction between proteins; ‘C’ indicates sequestering in cytoplasm; ‘R’ indicates repair complexes; and ‘T’ indicates a role for the protein in telomere metabolism. AP-1, apetala1 transcription factor; BRCA1, breast cancer susceptibility gene product 1; c-Abl, abelson protein tyrosine kinase; CDK, cyclin-dependent kinase; CHK, checkpoint kinase; FANCD2, fanconi anemia protein; JNK, Jun N-terminal protein kinase; MRE11, meiotic recombination 11 gene product; MDM2, mouse double minute 2 (p53-binding protein); NBS1, Nijmegen breakage syndrome 1 protein (p95); SMC1, structural maintenance of chromosome 1; RAD50, a radiation-damage-repair-associated protein; TRF1, telomere-repeat-finding factor 1; hTERT, human catalytic unit of telomerase; hMOF, the human ortholog of the Drosophila MOF gene (males absent on the first).
Paper: The Cellular Control of DNA Double-Strand Breaks. Shaun P. Scott, et al. J Cell Biochem. ;99(6):1463-1475. PMC3088996, F3
Pathway figure: Regulatory role of ATM in cellular responses to DNA DSB repair
